Pathway figure: PPARG and the PTEN-PI3K/AKT Signaling Axis May Cofunction in Promoting Chemosensitivity in Hypopharyngeal Squamous Cell Carcinoma
Paper: PPARG and the PTEN-PI3K/AKT Signaling Axis May Cofunction in Promoting Chemosensitivity in Hypopharyngeal Squamous Cell Carcinoma. Boxuan Han, et al. PPAR Res. 2024;2024(NA). PMC10948231, F2
Text mining of the figure suggests these Homo sapiens genes: PPARG, AKT3, AKT2, AKT1, PTEN, PIK3CA

Caption: PPARG-driven functional pathway demonstrating its interaction with PTEN-PI3K/AKT signaling pathway regulating tissue microenvironment to influence chemosensitivity
